MNXR114403: L-allo-isoleucyl-[peptidyl-carrier protein]:[peptidyl-carrier protein] L-allo-isoleucyltransferase

Reaction: Peptidyl-carrier protein [side 1] + L-allo-Isoleucyl-[peptidyl-carrier protein] [side 1] = Peptidyl-carrier protein [side 2] + L-allo-Isoleucyl-[peptidyl-carrier protein] [side 2]
Mass and charge balanced. Transport between compartments.
EC numbers: 2.3.2.28 (L-allo-isoleucyltransferase)

The same reaction in each source database:
- KEGG R11103#1 (L-allo-isoleucyl-[peptidyl-carrier protein]:[peptidyl-carrier protein] L-allo-isoleucyltransferase): L-allo-Isoleucyl-[peptidyl-carrier protein] [inside] + Peptidyl-carrier protein [inside] <=> Peptidyl-carrier protein [outside] + L-allo-Isoleucyl-[peptidyl-carrier protein] [outside]
